Pathway figure: Pathway for patient discharge on home parenteral nutrition
Paper: Discharging Women with Advanced Ovarian Cancer on Home Parenteral Nutrition: Making and Implementing the Decision. Anne Marie Sowerbutts, et al. Nutrients. 2020 Jan;12(1):166. PMC7019843, Figure 1
Automatic matches of the figure's words to Homo sapiens gene names (unchecked): HPN
